ADP/ATP translocase 2 (gene SLC25A5, UniProt P05141, HMDBP03917); also called ADP,ATP carrier protein 2, ADP,ATP carrier protein, fibroblast isoform, ANT 2, Adenine nucleotide translocator 2, Solute carrier family 25 member 5

Organism: Homo sapiens
Type: enzyme
Location: Mitochondrion inner membrane; Multi-pass membrane protein
General function: Involved in transporter activity
Specific function: Catalyzes the exchange of ADP and ATP across the mitochondrial inner membrane
Domains: Mito_carr (PF00153)

Associated metabolites
Clodronate (PMID 11961144)

Gene Ontology
Component: cell part; membrane; organelle membrane; organelle inner membrane; mitochondrial inner membrane
Function: binding; transporter activity
Process: transport; transmembrane transport; establishment of localization

References
PMID 15489334, PMID 19608861, PMID 15772651, PMID 18083107, PMID 2829183, PMID 16120388, PMID 2168878, PMID 3031073, PMID 8918809